Noncanonical WNTs
Signalling relations curated in SPIKE. Organism: Homo sapiens.

- Family with members: WNT5A, WNT11, WNT4
- Member of: WNT-FZ (complex); WNT (family)